A KEGG ortholog group

## Functional classification
KEGG Orthology (KO) > Not Included in Pathway or Brite > Unclassified: metabolism > Glycan metabolism

The ortholog described above: probable poly-beta-1,6-N-acetyl-D-glucosamine export protein
KEGG ortholog K21462
Symbol: icaC

## Cross-references
COG: COG3936

## References
Gerke C et al. Characterization of the N-acetylglucosaminyltransferase activity involved in the biosynthesis of the Staphylococcus epidermidis polysaccharide intercellular adhesin. J Biol Chem 273:18586-93 (1998) PMID:9660830
Ziebuhr W et al. A novel mechanism of phase variation of virulence in Staphylococcus epidermidis: evidence for control of the polysaccharide intercellular adhesin synthesis by alternating insertion and excision of the insertion sequence element IS256. Mol Microbiol 32:345-56 (1999) doi:10.1046/j.1365-2958.1999.01353.x
